Candidate Homo sapiens genes, from OCR of the figure and alias matching: TNIP1

Caption: Figure 1. An illustration of the VanA resistance mechanism as it relates to normal cell wall synthesis. The top pathway denotes normal cell wall synthesis, and the mechanisms by which VanX and VanY disrupt this pathway. The shaded pathway denotes construction of a modified cell wall that is resistant to vancomycin. Adapted from Gold et al.
Paper: Intrinsic and acquired resistance mechanisms in enterococcus. Brian L. Hollenbeck, et al. Virulence. 2012 Aug 15;3(5):421-569. PMC3485979, F1
Pathway figure: Intrinsic and acquired resistance mechanisms in enterococcus
